Equation: alpha-D-glucosamine 1-phosphate + acetyl-CoA = N-acetyl-alpha-D-glucosamine 1-phosphate + CoA + H(+)
Left side:
- alpha-D-glucosamine 1-phosphate [α-D-glucosamine 1-phosphate(1−)]: CHEBI:58516; formula C6H13NO8P, charge -1; SMILES [NH3+][C@H]1[C@@H](OP(=O)([O-])[O-])O[C@H](CO)[C@@H](O)[C@@H]1O
- acetyl-CoA [acetyl-CoA(4−)]: CHEBI:57288; formula C23H34N7O17P3S, charge -4; SMILES CC(=O)SCCNC(=O)CCNC(=O)[C@H](O)C(C)(C)COP(=O)([O-])OP(=O)([O-])OC[C@H]1O[C@@H](n2cnc3c(N)ncnc32)[C@H](O)[C@@H]1OP(=O)([O-])[O-]
Right side:
- N-acetyl-alpha-D-glucosamine 1-phosphate [N-acetyl-α-D-glucosamine 1-phosphate(2−)]: CHEBI:57776; formula C8H14NO9P, charge -2; SMILES CC(=O)N[C@H]1[C@@H](OP(=O)([O-])[O-])O[C@H](CO)[C@@H](O)[C@@H]1O
- CoA [coenzyme A(4−)]: CHEBI:57287; formula C21H32N7O16P3S, charge -4; SMILES CC(C)(COP(=O)([O-])OP(=O)([O-])OC[C@H]1O[C@@H](n2cnc3c(N)ncnc32)[C@H](O)[C@@H]1OP(=O)([O-])[O-])[C@@H](O)C(=O)NCCC(=O)NCCS
- H(+) [hydron]: CHEBI:15378; formula H, charge 1; SMILES [H+]
Reaction SMILES (left to right): [NH3+][C@H]1[C@@H](OP(=O)([O-])[O-])O[C@H](CO)[C@@H](O)[C@@H]1O.CC(=O)SCCNC(=O)CCNC(=O)[C@H](O)C(C)(C)COP(=O)([O-])OP(=O)([O-])OC[C@H]1O[C@@H](N2C=NC3=C2N=CN=C3N)[C@H](O)[C@@H]1OP(=O)([O-])[O-]>>CC(=O)N[C@H]1[C@@H](OP(=O)([O-])[O-])O[C@H](CO)[C@@H](O)[C@@H]1O.CC(C)(COP(=O)([O-])OP(=O)([O-])OC[C@H]1O[C@@H](N2C=NC3=C2N=CN=C3N)[C@H](O)[C@@H]1OP(=O)([O-])[O-])[C@@H](O)C(=O)NCCC(=O)NCCS.[H+]
Status: approved, chemically balanced.

- Limosilactobacillus reuteri subsp. reuteri (strain JCM 1112) (Lactobacillus reuteri): glmU (B2G5J5; by sequence model)
- Listeria innocua serovar 6a (strain ATCC BAA-680 / CLIP 11262): glmU (Q92F69; by sequence model)
- Listeria monocytogenes serotype 4a (strain HCC23): glmU (B8DGM7; by sequence model)
- Listeria monocytogenes serotype 4b (strain CLIP80459): glmU (C1KYD1; by sequence model)
- Listeria monocytogenes serotype 4b (strain F2365): glmU (Q724L5; by sequence model)
- Listeria monocytogenes serovar 1/2a (strain ATCC BAA-679 / EGD-e): glmU (Q8YAD4; by sequence model)
- Listeria welshimeri serovar 6b (strain ATCC 35897 / DSM 20650 / CCUG 15529 / CIP 8149 / NCTC 11857 / SLCC 5334 / V8): glmU (A0AF03; by sequence model)
- Mannheimia succiniciproducens (strain KCTC 0769BP / MBEL55E): glmU (Q65R54; by sequence model)
- Maricaulis maris (strain MCS10) (Caulobacter maris): glmU (Q0AR24; by sequence model)
- Marinobacter nauticus (strain ATCC 700491 / DSM 11845 / VT8) (Marinobacter aquaeolei): glmU (A1U7H2; by sequence model)
- Marinomonas sp. (strain MWYL1): glmU (A6VTC6; by sequence model)
- Mesorhizobium japonicum (strain LMG 29417 / CECT 9101 / MAFF 303099) (Mesorhizobium loti (strain MAFF 303099)): glmU (Q98LX2; by sequence model)
- Methanococcus aeolicus (strain ATCC BAA-1280 / DSM 17508 / OCM 812 / Nankai-3): Maeo_0642 (A6UUQ4)
- Methanococcus maripaludis (strain C5 / ATCC BAA-1333): MmarC5_0513 (A4FX98)
- Methanococcus maripaludis (strain C7 / ATCC BAA-1331): MmarC7_0329 (A6VG23)
- Methanococcus maripaludis (strain DSM 14266 / JCM 13030 / NBRC 101832 / S2 / LL): MMP1076 (Q6LYB5)
- Methanococcus vannielii (strain ATCC 35089 / DSM 1224 / JCM 13029 / OCM 148 / SB): Mevan_0399 (A6UP85)
- Methylibium petroleiphilum (strain ATCC BAA-1232 / LMG 22953 / PM1): glmU (A2SD80; by sequence model)
- Methylobacillus flagellatus (strain ATCC 51484 / DSM 6875 / VKM B-1610 / KT): glmU (Q1GXN2; by sequence model)
- Methylococcus capsulatus (strain ATCC 33009 / NCIMB 11132 / Bath): glmU (Q60CR2; by sequence model)
- Micrococcus luteus (strain ATCC 4698 / DSM 20030 / JCM 1464 / CCM 169 / CCUG 5858 / IAM 1056 / NBRC 3333 / NCIMB 9278 / NCTC 2665 / VKM Ac-2230) (Micrococcus lysodeikticus): glmU (C5C9D1; by sequence model)
- Microcystis aeruginosa (strain NIES-843 / IAM M-2473): glmU (B0JJ82; by sequence model)
- Moorella thermoacetica (strain ATCC 39073 / JCM 9320): glmU (Q2RMC5; by sequence model)
- Mycobacterium avium (strain 104): glmU (A0QBW9; by sequence model)
- Mycobacterium bovis (strain ATCC BAA-935 / AF2122/97): glmU (Q7VF00; by sequence model)
- Mycobacterium bovis (strain BCG / Pasteur 1173P2): glmU (A1KHF6; by sequence model)
- Mycobacterium bovis (strain BCG / Tokyo 172 / ATCC 35737 / TMC 1019): glmU (C1AM09; by sequence model)
- Mycobacterium leprae (strain Br4923): glmU (B8ZU67; by sequence model)
- Mycobacterium leprae (strain TN): glmU (Q9CD44; by sequence model)
- Mycobacterium marinum (strain ATCC BAA-535 / M): glmU (B2HDJ0; by sequence model)
- Mycobacterium sp. (strain JLS): glmU (A3Q5G5; by sequence model)
- Mycobacterium sp. (strain KMS): glmU (A1UL17; by sequence model)
- Mycobacterium sp. (strain MCS): glmU (Q1B431; by sequence model)
- Mycobacterium tuberculosis (strain ATCC 25177 / H37Ra): glmU (A5U161; by sequence model)
- Mycobacterium tuberculosis (strain CDC 1551 / Oshkosh): glmU (P9WMN2; by sequence model)
- Mycobacterium ulcerans (strain Agy99): glmU (A0PW60; by sequence model)
- Mycolicibacterium gilvum (strain PYR-GCK) (Mycobacterium gilvum (strain PYR-GCK)): glmU (A4T6M7; by sequence model)
- Mycolicibacterium paratuberculosis (strain ATCC BAA-968 / K-10) (Mycobacterium paratuberculosis): glmU (Q741V3; by sequence model)
- Mycolicibacterium smegmatis (strain ATCC 700084 / mc(2)155) (Mycobacterium smegmatis): glmU (A0R3C7; by sequence model)
- Mycolicibacterium vanbaalenii (strain DSM 7251 / JCM 13017 / BCRC 16820 / KCTC 9966 / NRRL B-24157 / PYR-1) (Mycobacterium vanbaalenii): glmU (A1TEF5; by sequence model)
- Myxococcus xanthus (strain DK1622): glmU (Q1DCI1; by sequence model)
- Nautilia profundicola (strain ATCC BAA-1463 / DSM 18972 / AmH): glmU (B9LAA1; by sequence model)
- Neisseria gonorrhoeae: glmU (Q50986; by sequence model)
- Neisseria gonorrhoeae (strain ATCC 700825 / FA 1090): glmU (Q5F577; by sequence model)
- Neisseria meningitidis serogroup A / serotype 4A (strain DSM 15465 / Z2491): glmU (Q9JWN3; by sequence model)
- Neisseria meningitidis serogroup B (strain ATCC BAA-335 / MC58): glmU (Q9K1P3; by sequence model)
- Neisseria meningitidis serogroup C (strain 053442): glmU (A9LZT7; by sequence model)
- Neisseria meningitidis serogroup C / serotype 2a (strain ATCC 700532 / DSM 15464 / FAM18): glmU (A1KR65; by sequence model)
- Nitratidesulfovibrio vulgaris (strain ATCC 29579 / DSM 644 / CCUG 34227 / NCIMB 8303 / VKM B-1760 / Hildenborough) (Desulfovibrio vulgaris): glmU (Q728D5; by sequence model)
- Nitratidesulfovibrio vulgaris (strain DP4) (Desulfovibrio vulgaris): glmU (A1VAZ5; by sequence model)
- Nitratidesulfovibrio vulgaris (strain DSM 19637 / Miyazaki F) (Desulfovibrio vulgaris): glmU (B8DKH2; by sequence model)
- Nitratiruptor sp. (strain SB155-2): glmU (A6Q403; by sequence model)
- Nitrobacter hamburgensis (strain DSM 10229 / NCIMB 13809 / X14): glmU (Q1QME9; by sequence model)
- Nitrobacter winogradskyi (strain ATCC 25391 / DSM 10237 / CIP 104748 / NCIMB 11846 / Nb-255): glmU (Q3SRP6; by sequence model)
- Nitrosococcus oceani (strain ATCC 19707 / BCRC 17464 / JCM 30415 / NCIMB 11848 / C-107): glmU (Q3J6N3; by sequence model)
- Nitrosomonas europaea (strain ATCC 19718 / CIP 103999 / KCTC 2705 / NBRC 14298): glmU (Q82XP7; by sequence model)
- Nitrosomonas eutropha (strain DSM 101675 / C91 / Nm57): glmU (Q0AJA8; by sequence model)
- Nitrosospira multiformis (strain ATCC 25196 / NCIMB 11849 / C 71): glmU (Q2YCA1; by sequence model)
- Nocardia farcinica (strain IFM 10152): glmU (Q5YQ11; by sequence model)
- Nostoc punctiforme (strain ATCC 29133 / PCC 73102): glmU (B2IU73; by sequence model)
- Nostoc sp. (strain PCC 7120 / SAG 25.82 / UTEX 2576): glmU (Q8YQB2; by sequence model)
- Novosphingobium aromaticivorans (strain ATCC 700278 / DSM 12444 / CCUG 56034 / CIP 105152 / NBRC 16084 / F199): glmU (Q2G929; by sequence model)
- Oceanobacillus iheyensis (strain DSM 14371 / CIP 107618 / JCM 11309 / KCTC 3954 / HTE831): glmU (Q8CXP9; by sequence model)
- Oenococcus oeni (strain ATCC BAA-331 / PSU-1): glmU (Q04DS4; by sequence model)
- Oleidesulfovibrio alaskensis (strain ATCC BAA-1058 / DSM 17464 / G20) (Desulfovibrio alaskensis): glmU (Q313W4; by sequence model)
- Paenarthrobacter aurescens (strain TC1): glmU (A1R4G1; by sequence model)
- Paraburkholderia phymatum (strain DSM 17167 / CIP 108236 / LMG 21445 / STM815) (Burkholderia phymatum): glmU (B2JIL7; by sequence model)
- Paraburkholderia phytofirmans (strain DSM 17436 / LMG 22146 / PsJN) (Burkholderia phytofirmans): glmU (B2T6U5; by sequence model)
- Paraburkholderia xenovorans (strain LB400): glmU (Q13T65; by sequence model)
- Paracidovorax citrulli (strain AAC00-1) (Acidovorax citrulli): glmU (A1TUE2; by sequence model)
- Paracoccus denitrificans (strain Pd 1222): glmU (A1AZN6; by sequence model)
- Paramagnetospirillum magneticum (strain ATCC 700264 / AMB-1) (Magnetospirillum magneticum): glmU (Q2W7U1; by sequence model)
- Parasynechococcus marenigrum (strain WH8102): glmU (Q7U7I0; by sequence model)
- Parvibaculum lavamentivorans (strain DS-1 / DSM 13023 / NCIMB 13966): glmU (A7HXP0; by sequence model)
- Pasteurella multocida (strain Pm70): glmU (Q9CK29; by sequence model)
- Pectobacterium atrosepticum (strain SCRI 1043 / ATCC BAA-672) (Erwinia carotovora subsp. atroseptica): glmU (Q6CYJ8; by sequence model)
- Pectobacterium carotovorum subsp. carotovorum (strain PC1): glmU (C6DJH5; by sequence model)
- Pediococcus pentosaceus (strain ATCC 25745 / CCUG 21536 / LMG 10740 / 183-1w): glmU (Q03HD2; by sequence model)
- Pelobacter propionicus (strain DSM 2379 / NBRC 103807 / OttBd1): glmU (A1ALB2; by sequence model)
- Pelotomaculum thermopropionicum (strain DSM 13744 / JCM 10971 / SI): glmU (A5D662; by sequence model)
- Photobacterium profundum (strain SS9): glmU (Q6LLH1; by sequence model)
- Photorhabdus laumondii subsp. laumondii (strain DSM 15139 / CIP 105565 / TT01) (Photorhabdus luminescens subsp. laumondii): glmU (Q7NA96; by sequence model)
- Picosynechococcus sp. (strain ATCC 27264 / PCC 7002 / PR-6) (Agmenellum quadruplicatum): glmU (B1XLT6; by sequence model)
- Polaromonas naphthalenivorans (strain CJ2): glmU (A1VJM6; by sequence model)
- Polaromonas sp. (strain JS666 / ATCC BAA-500): glmU (Q12FR3; by sequence model)
- Priestia megaterium (Bacillus megaterium): glmU (P28017)
- Prochlorococcus marinus (strain AS9601): glmU (A2BQ92; by sequence model)
- Prochlorococcus marinus (strain MIT 9211): glmU (A9BAV8; by sequence model)
- Prochlorococcus marinus (strain MIT 9215): glmU (A8G3X7; by sequence model)
- Prochlorococcus marinus (strain MIT 9301): glmU (A3PBY5; by sequence model)
- Prochlorococcus marinus (strain MIT 9312): glmU (Q31BS3; by sequence model)
- Prochlorococcus marinus (strain MIT 9313): glmU (Q7V8F2; by sequence model)
- Prochlorococcus marinus (strain MIT 9515): glmU (A2BVS4; by sequence model)
- Prochlorococcus marinus (strain NATL2A): glmU (Q46LT9; by sequence model)
- Prochlorococcus marinus (strain SARG / CCMP1375 / SS120): glmU (Q7VBP2; by sequence model)
- Prochlorococcus marinus subsp. pastoris (strain CCMP1986 / NIES-2087 / MED4): glmU (Q7V274; by sequence model)
- Proteus mirabilis (strain HI4320): glmU (B4F0E9; by sequence model)
- Pseudarthrobacter chlorophenolicus (strain ATCC 700700 / DSM 12829 / CIP 107037 / JCM 12360 / KCTC 9906 / NCIMB 13794 / A6) (Arthrobacter chlorophenolicus): glmU (B8HFD9; by sequence model)
- Pseudoalteromonas atlantica (strain T6c / ATCC BAA-1087): glmU (Q15P09; by sequence model)
- Pseudoalteromonas translucida (strain TAC 125): glmU (Q3IK30; by sequence model)
- Pseudomonas aeruginosa (strain ATCC 15692 / DSM 22644 / CIP 104116 / JCM 14847 / LMG 12228 / 1C / PRS 101 / PAO1): glmU (Q9HT22; by sequence model)
- Pseudomonas aeruginosa (strain LESB58): glmU (B7V789; by sequence model)
- Pseudomonas aeruginosa (strain UCBPP-PA14): glmU (Q02DF6; by sequence model)
- Pseudomonas entomophila (strain DSM 28517 / CCUG 61470 / CECT 7985 / L48): glmU (Q1I2I9; by sequence model)
- Pseudomonas fluorescens (strain ATCC BAA-477 / NRRL B-23932 / Pf-5): glmU (Q4K3B1; by sequence model)
- Pseudomonas fluorescens (strain Pf0-1): glmU (Q3K443; by sequence model)
- Pseudomonas fluorescens (strain SBW25): glmU (C3K1E4; by sequence model)
- Pseudomonas paraeruginosa (strain DSM 24068 / PA7) (Pseudomonas aeruginosa (strain PA7)): glmU (A6VF30; by sequence model)
- Pseudomonas putida (strain ATCC 47054 / DSM 6125 / CFBP 8728 / NCIMB 11950 / KT2440): glmU (Q88BX6; by sequence model)
- Pseudomonas putida (strain ATCC 700007 / DSM 6899 / JCM 31910 / BCRC 17059 / LMG 24140 / F1): glmU (A5WBA1; by sequence model)
- Pseudomonas putida (strain GB-1): glmU (B0KRA6; by sequence model)
- Pseudomonas savastanoi pv. phaseolicola (strain 1448A / Race 6) (Pseudomonas syringae pv. phaseolicola (strain 1448A / Race 6)): glmU (Q48BG7; by sequence model)
- Pseudomonas syringae pv. syringae (strain B728a): glmU (Q4ZL26; by sequence model)
- Pseudomonas syringae pv. tomato (strain ATCC BAA-871 / DC3000): glmU (Q87TT6; by sequence model)
- Pseudothermotoga lettingae (strain ATCC BAA-301 / DSM 14385 / NBRC 107922 / TMO) (Thermotoga lettingae): glmU (A8F4D4; by sequence model)
- Psychrobacter arcticus (strain DSM 17307 / VKM B-2377 / 273-4): glmU (Q4FPY8; by sequence model)
- Psychrobacter cryohalolentis (strain ATCC BAA-1226 / DSM 17306 / VKM B-2378 / K5): glmU (Q1Q830; by sequence model)
- Psychrobacter sp. (strain PRwf-1): glmU (A5WHT0; by sequence model)
- Psychromonas ingrahamii (strain DSM 17664 / CCUG 51855 / 37): glmU (A1SZH6; by sequence model)
- Ralstonia nicotianae (strain ATCC BAA-1114 / GMI1000) (Ralstonia solanacearum): glmU (Q8Y304; by sequence model)
- Ralstonia pickettii (strain 12J): glmU (B2UD47; by sequence model)
- Rhizobium etli (strain ATCC 51251 / DSM 11541 / JCM 21823 / NBRC 15573 / CFN 42): glmU (Q2K8G2; by sequence model)
- Rhizobium etli (strain CIAT 652): glmU (B3PZN3; by sequence model)
- Rhizobium johnstonii (strain DSM 114642 / LMG 32736 / 3841) (Rhizobium leguminosarum bv. viciae): glmU (Q1MGP8; by sequence model)
- Rhizobium leguminosarum bv. trifolii (strain WSM2304): glmU (B5ZP51; by sequence model)
- Rhizobium meliloti (strain 1021) (Ensifer meliloti) (Sinorhizobium meliloti): glmU (Q92PS3; by sequence model)
- Rhizobium rhizogenes (strain K84 / ATCC BAA-868) (Agrobacterium radiobacter): glmU (B9JF80; by sequence model)
- Rhizorhabdus wittichii (strain DSM 6014 / CCUG 31198 / JCM 15750 / NBRC 105917 / EY 4224 / RW1) (Sphingomonas wittichii): glmU (A5VF26; by sequence model)
- Rhodococcus jostii (strain RHA1): glmU (Q0S4N3; by sequence model)
- Rhodococcus opacus (strain B4): glmU (C1AY41; by sequence model)
- Rhodopseudomonas palustris (strain ATCC BAA-98 / CGA009): glmU (Q6N6F8; by sequence model)
- Rhodopseudomonas palustris (strain BisA53): glmU (Q07MW2; by sequence model)
- Rhodopseudomonas palustris (strain BisB18): glmU (Q214N1; by sequence model)
- Rhodopseudomonas palustris (strain BisB5): glmU (Q136Z3; by sequence model)
- Rhodopseudomonas palustris (strain HaA2): glmU (Q2IW53; by sequence model)
- Rhodopseudomonas palustris (strain TIE-1): glmU (B3QIT8; by sequence model)
- Rhodospirillum rubrum (strain ATCC 11170 / ATH 1.1.1 / DSM 467 / LMG 4362 / NCIMB 8255 / S1): glmU (Q2RPX0; by sequence model)
- Rippkaea orientalis (strain PCC 8801 / RF-1) (Cyanothece sp. (strain PCC 8801)): glmU (B7JVE8; by sequence model)
- Roseobacter denitrificans (strain ATCC 33942 / OCh 114) (Erythrobacter sp. (strain OCh 114)) (Roseobacter denitrificans): glmU (Q163N8; by sequence model)
- Rubrobacter xylanophilus (strain DSM 9941 / JCM 11954 / NBRC 16129 / PRD-1): glmU (Q1AXL7; by sequence model)
- Ruegeria pomeroyi (strain ATCC 700808 / DSM 15171 / DSS-3) (Silicibacter pomeroyi): glmU (Q5LPQ1; by sequence model)
- Ruegeria sp. (strain TM1040) (Silicibacter sp.): glmU (Q1GIQ5; by sequence model)
- Ruthia magnifica subsp. Calyptogena magnifica: glmU (A1AXS8; by sequence model)
- Saccharophagus degradans (strain 2-40 / ATCC 43961 / DSM 17024): glmU (Q21DL5; by sequence model)
- Salmonella agona (strain SL483): glmU (B5EYZ3; by sequence model)
- Salmonella arizonae (strain ATCC BAA-731 / CDC346-86 / RSK2980): glmU (A9MJS2; by sequence model)
- Salmonella choleraesuis (strain SC-B67): glmU (Q57HY1; by sequence model)
- Salmonella dublin (strain CT_02021853): glmU (B5FN29; by sequence model)
- Salmonella enteritidis PT4 (strain P125109): glmU (B5QUS1; by sequence model)
- Salmonella gallinarum (strain 287/91 / NCTC 13346): glmU (B5RFW6; by sequence model)
- Salmonella heidelberg (strain SL476): glmU (B4TAW9; by sequence model)
- Salmonella newport (strain SL254): glmU (B4SYC8; by sequence model)
- Salmonella paratyphi A (strain AKU_12601): glmU (B5BIN3; by sequence model)
- Salmonella paratyphi A (strain ATCC 9150 / SARB42): glmU (Q5PKV8; by sequence model)
- Salmonella paratyphi B (strain ATCC BAA-1250 / SPB7): glmU (A9MXA3; by sequence model)
- Salmonella schwarzengrund (strain CVM19633): glmU (B4TN27; by sequence model)
- Salmonella typhi: glmU (Q8Z2Q3; by sequence model)
- Salmonella typhimurium (strain LT2 / SGSC1412 / ATCC 700720): glmU (Q8ZKX0; by sequence model)
- Serratia proteamaculans (strain 568): glmU (A8G7N0; by sequence model)
- Shewanella amazonensis (strain ATCC BAA-1098 / SB2B): glmU (A1SBT8; by sequence model)
- Shewanella baltica (strain OS155 / ATCC BAA-1091): glmU (A3DAR2; by sequence model)
- Shewanella baltica (strain OS185): glmU (A6WUI8; by sequence model)
- Shewanella baltica (strain OS195): glmU (A9KX04; by sequence model)
- Shewanella baltica (strain OS223): glmU (B8EDU8; by sequence model)
- Shewanella denitrificans (strain OS217 / ATCC BAA-1090 / DSM 15013): glmU (Q12HQ5; by sequence model)
- Shewanella frigidimarina (strain NCIMB 400): glmU (Q07VU6; by sequence model)
- Shewanella halifaxensis (strain HAW-EB4): glmU (B0TQE8; by sequence model)
- Shewanella loihica (strain ATCC BAA-1088 / PV-4): glmU (A3QJQ7; by sequence model)
- Shewanella oneidensis (strain ATCC 700550 / JCM 31522 / CIP 106686 / LMG 19005 / NCIMB 14063 / MR-1): glmU (Q8E8C2; by sequence model)
- Shewanella pealeana (strain ATCC 700345 / ANG-SQ1): glmU (A8HAG0; by sequence model)
- Shewanella piezotolerans (strain WP3 / JCM 13877): glmU (B8CVU0; by sequence model)
- Shewanella putrefaciens (strain CN-32 / ATCC BAA-453): glmU (A4YCH6; by sequence model)
- Shewanella sediminis (strain HAW-EB3): glmU (A8G1W3; by sequence model)
- Shewanella sp. (strain ANA-3): glmU (A0L2S6; by sequence model)
- Shewanella sp. (strain MR-4): glmU (Q0HD81; by sequence model)
- Shewanella sp. (strain MR-7): glmU (Q0HPG3; by sequence model)
- Shewanella sp. (strain W3-18-1): glmU (A1RQA8; by sequence model)
- Shewanella woodyi (strain ATCC 51908 / MS32): glmU (B1KQ31; by sequence model)
- Shigella boydii serotype 18 (strain CDC 3083-94 / BS512): glmU (B2TUP5; by sequence model)
- Shigella boydii serotype 4 (strain Sb227): glmU (Q31UN0; by sequence model)
- Shigella dysenteriae serotype 1 (strain Sd197): glmU (Q329R9; by sequence model)
- Shigella flexneri: glmU (Q83IY3; by sequence model)
- Shigella flexneri serotype 5b (strain 8401): glmU (Q0SYU6; by sequence model)
- Shigella sonnei (strain Ss046): glmU (Q3YVN4; by sequence model)
- Shouchella clausii (strain KSM-K16) (Alkalihalobacillus clausii): glmU (Q5WAD9; by sequence model)
- Sinorhizobium fredii (strain NBRC 101917 / NGR234): glmU (C3MCF7; by sequence model)
- Sinorhizobium medicae (strain WSM419) (Ensifer medicae): glmU (A6U9C1; by sequence model)
- Sodalis glossinidius (strain morsitans): glmU (Q2NQ84; by sequence model)
- Solibacter usitatus (strain Ellin6076): glmU (Q01YD9; by sequence model)
- Sorangium cellulosum (strain So ce56) (Polyangium cellulosum (strain So ce56)): glmU (A9FSV7; by sequence model)
- Sphingopyxis alaskensis (strain DSM 13593 / LMG 18877 / RB2256) (Sphingomonas alaskensis): glmU (Q1GTD8; by sequence model)
- Staphylococcus aureus (strain COL): glmU (Q5HIH6; by sequence model)
- Staphylococcus aureus (strain MRSA252): glmU (Q6GJH2; by sequence model)
- Staphylococcus aureus (strain MSSA476): glmU (Q6GBY9; by sequence model)
- Staphylococcus aureus (strain MW2): glmU (Q8NXZ7; by sequence model)
- Staphylococcus aureus (strain Mu50 / ATCC 700699): glmU (Q99WA4; by sequence model)
- Staphylococcus aureus (strain N315): glmU (Q7A7B4; by sequence model)
- Staphylococcus aureus (strain NCTC 8325 / PS 47): glmU (Q2G0S3; by sequence model)
- Staphylococcus aureus (strain USA300): glmU (Q2FJE2; by sequence model)
- Staphylococcus aureus (strain bovine RF122 / ET3-1): glmU (Q2YVU6; by sequence model)
- Staphylococcus carnosus (strain TM300): glmU (B9DLD6; by sequence model)
- Staphylococcus epidermidis: glmU (Q937Z1; by sequence model)
- Staphylococcus epidermidis (strain ATCC 12228 / FDA PCI 1200): glmU (Q8CMT0; by sequence model)
- Staphylococcus epidermidis (strain ATCC 35984 / DSM 28319 / BCRC 17069 / CCUG 31568 / BM 3577 / RP62A): glmU (Q5HRQ6; by sequence model)
- Staphylococcus haemolyticus (strain JCSC1435): glmU (Q4L3F6; by sequence model)
- Staphylococcus saprophyticus subsp. saprophyticus (strain ATCC 15305 / DSM 20229 / NCIMB 8711 / NCTC 7292 / S-41): glmU (Q49V08; by sequence model)
- Stenotrophomonas maltophilia (strain K279a): glmU (B2FHY5; by sequence model)
- Stenotrophomonas maltophilia (strain R551-3): glmU (B4SJR6; by sequence model)
- Streptococcus agalactiae serotype III (strain NEM316): glmU (Q8E409; by sequence model)
- Streptococcus agalactiae serotype Ia (strain ATCC 27591 / A909 / CDC SS700): glmU (Q3JZY6; by sequence model)
- Streptococcus agalactiae serotype V (strain ATCC BAA-611 / 2603 V/R): glmU (Q8DYE6; by sequence model)
- Streptococcus equi subsp. zooepidemicus (strain ATCC 35246 / C74-63): glmU (Q8GQP7; by sequence model)
- Streptococcus gordonii (strain Challis / ATCC 35105 / BCRC 15272 / CH1 / DL1 / V288): glmU (A8AY88; by sequence model)
- Streptococcus mutans serotype c (strain ATCC 700610 / UA159): glmU (Q8DSX2; by sequence model)
- Streptococcus pneumoniae (strain 70585): glmU (C1C6W6; by sequence model)
- Streptococcus pneumoniae (strain ATCC BAA-255 / R6): glmU (Q8DQ18; by sequence model)
- Streptococcus pneumoniae (strain Hungary19A-6): glmU (B1IBE8; by sequence model)
- Streptococcus pneumoniae (strain JJA): glmU (C1CDY3; by sequence model)
- Streptococcus pneumoniae (strain Taiwan19F-14): glmU (C1CRR4; by sequence model)
- Streptococcus pneumoniae serotype 19F (strain G54): glmU (B5E4A8; by sequence model)
- Streptococcus pneumoniae serotype 2 (strain D39 / NCTC 7466): glmU (Q04KU2; by sequence model)
- Streptococcus pneumoniae serotype 4 (strain ATCC BAA-334 / TIGR4): glmU (Q97R46; by sequence model)
- Streptococcus pyogenes serotype M1: glmU (Q9A163; by sequence model)
- Streptococcus pyogenes serotype M12 (strain MGAS2096): glmU (Q1JD75; by sequence model)
- Streptococcus pyogenes serotype M12 (strain MGAS9429): glmU (Q1JN46; by sequence model)
- Streptococcus pyogenes serotype M18 (strain MGAS8232): glmU (Q8P286; by sequence model)
- Streptococcus pyogenes serotype M28 (strain MGAS6180): glmU (Q48UZ1; by sequence model)
- Streptococcus pyogenes serotype M3 (strain ATCC BAA-595 / MGAS315): glmU (P0DB62; by sequence model)
- Streptococcus pyogenes serotype M3 (strain SSI-1): glmU (P0DB63; by sequence model)
- Streptococcus pyogenes serotype M4 (strain MGAS10750): glmU (Q1J847; by sequence model)
- Streptococcus pyogenes serotype M49 (strain NZ131): glmU (B5XK49; by sequence model)
- Streptococcus pyogenes serotype M5 (strain Manfredo): glmU (A2RG45; by sequence model)
- Streptococcus pyogenes serotype M6 (strain ATCC BAA-946 / MGAS10394): glmU (Q5XDJ2; by sequence model)
- Streptococcus sanguinis (strain SK36): glmU (A3CPC4; by sequence model)
- Streptococcus suis (strain 05ZYH33): glmU (A4VWR1; by sequence model)
- Streptococcus suis (strain 98HAH33): glmU (A4W313; by sequence model)
- Streptococcus thermophilus (strain ATCC BAA-250 / LMG 18311): glmU (Q5M5C8; by sequence model)
- Streptococcus thermophilus (strain ATCC BAA-491 / LMD-9): glmU (Q03LQ1; by sequence model)
- Streptococcus thermophilus (strain CNRZ 1066): glmU (Q5M0U2; by sequence model)
- Streptococcus uberis (strain ATCC BAA-854 / 0140J): glmU (B9DRD5; by sequence model)
- Streptomyces avermitilis (strain ATCC 31267 / DSM 46492 / JCM 5070 / NBRC 14893 / NCIMB 12804 / NRRL 8165 / MA-4680): glmU (Q82HE8; by sequence model)
- Streptomyces coelicolor (strain ATCC BAA-471 / A3(2) / M145): glmU (Q8CJX6; by sequence model)
- Streptomyces griseus subsp. griseus (strain JCM 4626 / CBS 651.72 / NBRC 13350 / KCC S-0626 / ISP 5235): glmU (B1VUI7; by sequence model)
- Stutzerimonas stutzeri (strain A1501) (Pseudomonas stutzeri): glmU (A4VS60; by sequence model)
- Sulfurimonas denitrificans (strain ATCC 33889 / DSM 1251) (Thiomicrospira denitrificans (strain ATCC 33889 / DSM 1251)): glmU (Q30RT9; by sequence model)
- Sulfurovum sp. (strain NBC37-1): glmU (A6QBC4; by sequence model)
- Symbiobacterium thermophilum (strain DSM 24528 / JCM 14929 / IAM 14863 / T): glmU (Q67JC8; by sequence model)
- Synechococcus elongatus (strain ATCC 33912 / PCC 7942 / FACHB-805) (Anacystis nidulans R2): glmU (Q31RJ9; by sequence model)
- Synechococcus sp. (strain ATCC 27144 / PCC 6301 / SAUG 1402/1) (Anacystis nidulans): glmU (Q5N2Q6; by sequence model)
- Synechococcus sp. (strain CC9311): glmU (Q0I9Y4; by sequence model)
- Synechococcus sp. (strain CC9605): glmU (Q3AKJ8; by sequence model)
- Synechococcus sp. (strain CC9902): glmU (Q3AVF3; by sequence model)
- Synechococcus sp. (strain JA-2-3B'a(2-13)) (Cyanobacteria bacterium Yellowstone B-Prime): glmU (Q2JII9; by sequence model)
- Synechococcus sp. (strain JA-3-3Ab) (Cyanobacteria bacterium Yellowstone A-Prime): glmU (Q2JVA4; by sequence model)
- Synechococcus sp. (strain RCC307): glmU (A5GT42; by sequence model)
- Synechocystis sp. (strain ATCC 27184 / PCC 6803 / Kazusa): glmU (Q55504; by sequence model)
- Syntrophomonas wolfei subsp. wolfei (strain DSM 2245B / Goettingen): glmU (Q0B0S9; by sequence model)
- Syntrophotalea carbinolica (strain DSM 2380 / NBRC 103641 / GraBd1) (Pelobacter carbinolicus): glmU (Q3A0D8; by sequence model)
- Thermoanaerobacter pseudethanolicus (strain ATCC 33223 / 39E) (Clostridium thermohydrosulfuricum): glmU (B0KBF5; by sequence model)
- Thermobifida fusca (strain YX): glmU (Q47SW5; by sequence model)
- Thermodesulfovibrio yellowstonii (strain ATCC 51303 / DSM 11347 / YP87): glmU (B5YHS4; by sequence model)
- Thermosipho africanus (strain TCF52B): glmU (B7IFM4; by sequence model)
- Thermosipho melanesiensis (strain DSM 12029 / CIP 104789 / BI429): glmU (A6LJD6; by sequence model)
- Thermosynechococcus vestitus (strain NIES-2133 / IAM M-273 / BP-1): glmU (Q8DLT5; by sequence model)
- Thermotoga maritima (strain ATCC 43589 / DSM 3109 / JCM 10099 / NBRC 100826 / MSB8): glmU (Q9X1W4; by sequence model)
- Thermotoga petrophila (strain ATCC BAA-488 / DSM 13995 / JCM 10881 / RKU-1): glmU (A5ILV3; by sequence model)
- Thermotoga sp. (strain RQ2): glmU (B1LBD9; by sequence model)
- Thermus thermophilus (strain ATCC 27634 / DSM 579 / HB8): glmU (Q5SLA8; by sequence model)
- Thermus thermophilus (strain ATCC BAA-163 / DSM 7039 / HB27): glmU (Q72LP1; by sequence model)
- Thioalkalivibrio sulfidiphilus (strain HL-EbGR7): glmU (B8GRB6; by sequence model)
- Thiobacillus denitrificans (strain ATCC 25259 / T1): glmU (Q3SF69; by sequence model)
- Tolumonas auensis (strain DSM 9187 / NBRC 110442 / TA 4): glmU (C4L8R0; by sequence model)
- Trichlorobacter lovleyi (strain ATCC BAA-1151 / DSM 17278 / SZ) (Geobacter lovleyi): glmU (B3E414; by sequence model)
- Trichodesmium erythraeum (strain IMS101): glmU (Q118R6; by sequence model)
- Trichormus variabilis (strain ATCC 29413 / PCC 7937) (Anabaena variabilis): glmU (Q3MC88; by sequence model)
- Tropheryma whipplei (strain TW08/27) (Whipple's bacillus): glmU (Q83NE5; by sequence model)
- Tropheryma whipplei (strain Twist) (Whipple's bacillus): glmU (Q83GR0; by sequence model)
- Vesicomyosocius okutanii subsp. Calyptogena okutanii (strain HA): glmU (A5CVK9; by sequence model)
- Vibrio campbellii (strain ATCC BAA-1116): glmU (A7N0Z7; by sequence model)
- Vibrio cholerae serotype O1 (strain ATCC 39315 / El Tor Inaba N16961): glmU (Q9KNH7; by sequence model)
- Vibrio cholerae serotype O1 (strain ATCC 39541 / Classical Ogawa 395 / O395): glmU (A5F461; by sequence model)
- Vibrio cholerae serotype O1 (strain M66-2): glmU (C3LSI7; by sequence model)
- Vibrio parahaemolyticus serotype O3:K6 (strain RIMD 2210633): glmU (Q87KB0; by sequence model)
- Vibrio vulnificus (strain CMCP6): glmU (Q8DDG6; by sequence model)
- Vibrio vulnificus (strain YJ016): glmU (Q7MGI2; by sequence model)
- Wigglesworthia glossinidia brevipalpis: glmU (Q8D3J1; by sequence model)
- Wolbachia pipientis wMel: glmU (Q73IM4; by sequence model)
- Wolbachia sp. subsp. Brugia malayi (strain TRS): glmU (Q5GTJ4; by sequence model)
- Wolinella succinogenes (strain ATCC 29543 / DSM 1740 / CCUG 13145 / JCM 31913 / LMG 7466 / NCTC 11488 / FDC 602W) (Vibrio succinogenes): glmU (Q7M7T9; by sequence model)
- Xanthobacter versatilis: glmU (A7INP6; by sequence model)
- Xanthomonas campestris pv. campestris (strain 8004): glmU (Q4UQF8; by sequence model)
- Xanthomonas campestris pv. campestris (strain ATCC 33913 / DSM 3586 / NCPPB 528 / LMG 568 / P 25): glmU (Q8PCZ1; by sequence model)
- Xanthomonas campestris pv. campestris (strain B100): glmU (B0RWB8; by sequence model)
- Xanthomonas citri pv. citri (strain 306): glmU (Q8PGH2; by sequence model)
- Xanthomonas euvesicatoria pv. vesicatoria (strain 85-10) (Xanthomonas campestris pv. vesicatoria): glmU (Q3BP20; by sequence model)
- Xanthomonas oryzae pv. oryzae (strain KACC10331 / KXO85): glmU (Q5H4Y0; by sequence model)
- Xanthomonas oryzae pv. oryzae (strain MAFF 311018): glmU (Q2P7P9; by sequence model)
- Xylella fastidiosa (strain 9a5c): glmU (Q9PE88; by sequence model)
- Xylella fastidiosa (strain M12): glmU (B0U595; by sequence model)
- Xylella fastidiosa (strain M23): glmU (B2I874; by sequence model)
- Xylella fastidiosa (strain Temecula1 / ATCC 700964): glmU (Q87E93; by sequence model)
- Yersinia enterocolitica serotype O:8 / biotype 1B (strain NCTC 13174 / 8081): glmU (A1JTC3; by sequence model)
- Yersinia pestis: glmU (Q8Z9S7; by sequence model)
- Yersinia pestis (strain Pestoides F): glmU (A4TSJ5; by sequence model)
- Yersinia pestis bv. Antiqua (strain Antiqua): glmU (Q1C097; by sequence model)
- Yersinia pestis bv. Antiqua (strain Nepal516): glmU (Q1CCH7; by sequence model)
- Yersinia pseudotuberculosis serotype I (strain IP32953): glmU (Q663R0; by sequence model)
- Yersinia pseudotuberculosis serotype IB (strain PB1/+): glmU (B2K849; by sequence model)
- Yersinia pseudotuberculosis serotype O:1b (strain IP 31758): glmU (A7FPD8; by sequence model)
- Yersinia pseudotuberculosis serotype O:3 (strain YPIII): glmU (B1JRN4; by sequence model)
- Zymomonas mobilis subsp. mobilis (strain ATCC 31821 / ZM4 / CP4): glmU (Q5NQ83; by sequence model)

Literature: PMID:8555230, PMID:11329257, PMID:17473010

Enzyme classification: EC 2.3.1.157, glucosamine-1-phosphate N-acetyltransferase
Gene Ontology function: GO:0019134 glucosamine-1-phosphate N-acetyltransferase activity
Cross-references: EcoCyc 2.3.1.157-RXN; MetaCyc 2.3.1.157-RXN; KEGG R05332
Rhea entry RHEA:13725. (part 2 of 2)
